MNXR181419: alcohol dehydrogenase [NAD(P)+]

Reaction: (2-trans,6-cis)-farnesol + NADP(+) = NADPH + (+)-artemisinic aldehyde
Not balanced or not checked.
EC numbers: 1.1.1.71 (alcohol dehydrogenase [NAD(P)(+)])

The same reaction in each source database:
- ModelSEED rxn36086 (alcohol dehydrogenase [NAD(P)+]; ALCOHOL-DEHYDROGENASE-NADP+-RXN.c.metaexp.CPD-7557_CPD-9102_NADP_NADPH; alcohol dehydrogenase [NAD(P)]; alcohol:NAD(P)+ oxidoreductase; aldehyde reductase (NADPH/NADH); retinal reductase): NADP + (2E,6Z)-3,7,11-trimethyldodeca-2,6,10-trien-1-ol = NADPH + 3 H+ + artemisinic aldehyde
